HLA-E
Type: protein
Organism: Homo sapiens
Identifier: P13747
Protein name: HLA class I histocompatibility antigen, alpha chain E

Curated causal relations that act on it:
CIITA (MHC class II transactivator) increases the expression of HLA-E by transcriptional regulation (indirect).
  Evidence (PMID 11137213; Homo sapiens, B-lymphocyte): HLA-E is inducible by CIITA through the SXY regulatory module. HLA-F is inducible by NF-kappaB through the kappaB1 site of enhancer A, is responsive to IFN-gamma through the ISRE, and is inducible by CIITA

MYC (Myc proto-oncogene protein) represses the expression of HLA-E by transcriptional regulation (indirect).
  Evidence (PMID 8206526; Homo sapiens, melanoma cell): In melanoma, HLA class I expression is suppressed by overexpression of the c-myc oncogene.